Curated chemical-gene interactions, Comparative Toxicogenomics Database (part 59 of 110)
Organism: Homo sapiens

- [NOG protein co-treated with mercuric bromide co-treated with the compound co-treated with 4-(5-benzo(1,3)dioxol-5-yl-4-pyridin-2-yl-1H-imidazol-2-yl)benzamide] results in increased expression of MT1HL1 mRNA (PMID 27188386)
- [NOG protein co-treated with p-Chloromercuribenzoic Acid co-treated with the compound co-treated with 4-(5-benzo(1,3)dioxol-5-yl-4-pyridin-2-yl-1H-imidazol-2-yl)benzamide] results in increased expression of MT1HL1 mRNA (PMID 27188386)
- [NOG protein co-treated with Phenylmercuric Acetate co-treated with the compound co-treated with 4-(5-benzo(1,3)dioxol-5-yl-4-pyridin-2-yl-1H-imidazol-2-yl)benzamide] results in increased expression of MT1HL1 mRNA (PMID 27188386)
- [NOG protein co-treated with Valproic Acid co-treated with the compound co-treated with 4-(5-benzo(1,3)dioxol-5-yl-4-pyridin-2-yl-1H-imidazol-2-yl)benzamide] results in increased expression of MT1HL1 mRNA (PMID 27188386)
- [NOG protein co-treated with p-Chloromercuribenzoic Acid co-treated with the compound co-treated with 4-(5-benzo(1,3)dioxol-5-yl-4-pyridin-2-yl-1H-imidazol-2-yl)benzamide] results in increased expression of MT1M mRNA (PMID 27188386)
- [NOG protein co-treated with Phenylmercuric Acetate co-treated with the compound co-treated with 4-(5-benzo(1,3)dioxol-5-yl-4-pyridin-2-yl-1H-imidazol-2-yl)benzamide] results in decreased expression of MT1M mRNA (PMID 27188386)
- [NOG protein co-treated with mercuric bromide co-treated with the compound co-treated with 4-(5-benzo(1,3)dioxol-5-yl-4-pyridin-2-yl-1H-imidazol-2-yl)benzamide] results in increased expression of MT1X mRNA (PMID 27188386)
- [NOG protein co-treated with p-Chloromercuribenzoic Acid co-treated with the compound co-treated with 4-(5-benzo(1,3)dioxol-5-yl-4-pyridin-2-yl-1H-imidazol-2-yl)benzamide] results in increased expression of MT1X mRNA (PMID 27188386)
- [NOG protein co-treated with Phenylmercuric Acetate co-treated with the compound co-treated with 4-(5-benzo(1,3)dioxol-5-yl-4-pyridin-2-yl-1H-imidazol-2-yl)benzamide] results in increased expression of MT1X mRNA (PMID 27188386)
- [NOG protein co-treated with Valproic Acid co-treated with the compound co-treated with 4-(5-benzo(1,3)dioxol-5-yl-4-pyridin-2-yl-1H-imidazol-2-yl)benzamide] results in increased expression of MT1X mRNA (PMID 27188386)
- [NOG protein co-treated with mercuric bromide co-treated with the compound co-treated with 4-(5-benzo(1,3)dioxol-5-yl-4-pyridin-2-yl-1H-imidazol-2-yl)benzamide] results in increased expression of MT2A mRNA (PMID 27188386)
- [NOG protein co-treated with p-Chloromercuribenzoic Acid co-treated with the compound co-treated with 4-(5-benzo(1,3)dioxol-5-yl-4-pyridin-2-yl-1H-imidazol-2-yl)benzamide] results in increased expression of MT2A mRNA (PMID 27188386)
- [NOG protein co-treated with Phenylmercuric Acetate co-treated with the compound co-treated with 4-(5-benzo(1,3)dioxol-5-yl-4-pyridin-2-yl-1H-imidazol-2-yl)benzamide] results in increased expression of MT2A mRNA (PMID 27188386)
- [NOG protein co-treated with Valproic Acid co-treated with the compound co-treated with 4-(5-benzo(1,3)dioxol-5-yl-4-pyridin-2-yl-1H-imidazol-2-yl)benzamide] results in increased expression of MT2A mRNA (PMID 27188386)
- [NOG protein co-treated with Phenylmercuric Acetate co-treated with the compound co-treated with 4-(5-benzo(1,3)dioxol-5-yl-4-pyridin-2-yl-1H-imidazol-2-yl)benzamide] results in decreased expression of MTA3 mRNA (PMID 27188386)
- [NOG protein co-treated with Valproic Acid co-treated with the compound co-treated with 4-(5-benzo(1,3)dioxol-5-yl-4-pyridin-2-yl-1H-imidazol-2-yl)benzamide] results in decreased expression of MTA3 mRNA (PMID 27188386)
- [NOG protein co-treated with trichostatin A co-treated with the compound co-treated with 4-(5-benzo(1,3)dioxol-5-yl-4-pyridin-2-yl-1H-imidazol-2-yl)benzamide] results in increased expression of MTAP mRNA (PMID 27188386)
- [NOG protein co-treated with Valproic Acid co-treated with the compound co-treated with 4-(5-benzo(1,3)dioxol-5-yl-4-pyridin-2-yl-1H-imidazol-2-yl)benzamide] results in increased expression of MTAP mRNA (PMID 27188386)
- [NOG protein co-treated with entinostat co-treated with the compound co-treated with 4-(5-benzo(1,3)dioxol-5-yl-4-pyridin-2-yl-1H-imidazol-2-yl)benzamide] results in increased expression of MTARC1 mRNA (PMID 27188386)
- [NOG protein co-treated with Valproic Acid co-treated with the compound co-treated with 4-(5-benzo(1,3)dioxol-5-yl-4-pyridin-2-yl-1H-imidazol-2-yl)benzamide] results in increased expression of MTARC1 mRNA (PMID 27188386)
- [NOG protein co-treated with entinostat co-treated with the compound co-treated with 4-(5-benzo(1,3)dioxol-5-yl-4-pyridin-2-yl-1H-imidazol-2-yl)benzamide] results in increased expression of MTARC2 mRNA (PMID 27188386)
- [NOG protein co-treated with Panobinostat co-treated with the compound co-treated with 4-(5-benzo(1,3)dioxol-5-yl-4-pyridin-2-yl-1H-imidazol-2-yl)benzamide] results in increased expression of MTARC2 mRNA (PMID 27188386)
- [NOG protein co-treated with Phenylmercuric Acetate co-treated with the compound co-treated with 4-(5-benzo(1,3)dioxol-5-yl-4-pyridin-2-yl-1H-imidazol-2-yl)benzamide] results in decreased expression of MTBP mRNA (PMID 27188386)
- [NOG protein co-treated with Valproic Acid co-treated with the compound co-treated with 4-(5-benzo(1,3)dioxol-5-yl-4-pyridin-2-yl-1H-imidazol-2-yl)benzamide] results in decreased expression of MTBP mRNA (PMID 27188386)
- [NOG protein co-treated with Valproic Acid co-treated with the compound co-treated with 4-(5-benzo(1,3)dioxol-5-yl-4-pyridin-2-yl-1H-imidazol-2-yl)benzamide] results in increased expression of MTCL3 mRNA (PMID 27188386)
- [NOG protein co-treated with Phenylmercuric Acetate co-treated with the compound co-treated with 4-(5-benzo(1,3)dioxol-5-yl-4-pyridin-2-yl-1H-imidazol-2-yl)benzamide] results in increased expression of MTDH mRNA (PMID 27188386)
- [NOG protein co-treated with trichostatin A co-treated with the compound co-treated with 4-(5-benzo(1,3)dioxol-5-yl-4-pyridin-2-yl-1H-imidazol-2-yl)benzamide] results in increased expression of MTDH mRNA (PMID 27188386)
- [NOG protein co-treated with Valproic Acid co-treated with the compound co-treated with 4-(5-benzo(1,3)dioxol-5-yl-4-pyridin-2-yl-1H-imidazol-2-yl)benzamide] results in increased expression of MTDH mRNA (PMID 27188386)
- [NOG protein co-treated with Valproic Acid co-treated with the compound co-treated with 4-(5-benzo(1,3)dioxol-5-yl-4-pyridin-2-yl-1H-imidazol-2-yl)benzamide] results in decreased expression of MTERF2 mRNA (PMID 27188386)
- [NOG protein co-treated with Phenylmercuric Acetate co-treated with the compound co-treated with 4-(5-benzo(1,3)dioxol-5-yl-4-pyridin-2-yl-1H-imidazol-2-yl)benzamide] results in decreased expression of MTF2 mRNA (PMID 27188386)
- [NOG protein co-treated with Valproic Acid co-treated with the compound co-treated with 4-(5-benzo(1,3)dioxol-5-yl-4-pyridin-2-yl-1H-imidazol-2-yl)benzamide] results in decreased expression of MTF2 mRNA (PMID 27188386)
- [NOG protein co-treated with Valproic Acid co-treated with the compound co-treated with 4-(5-benzo(1,3)dioxol-5-yl-4-pyridin-2-yl-1H-imidazol-2-yl)benzamide] results in increased expression of MTG1 mRNA (PMID 27188386)
- [NOG protein co-treated with entinostat co-treated with the compound co-treated with 4-(5-benzo(1,3)dioxol-5-yl-4-pyridin-2-yl-1H-imidazol-2-yl)benzamide] results in increased expression of MTHFD1 mRNA (PMID 27188386)
- [NOG protein co-treated with trichostatin A co-treated with the compound co-treated with 4-(5-benzo(1,3)dioxol-5-yl-4-pyridin-2-yl-1H-imidazol-2-yl)benzamide] results in increased expression of MTHFD1 mRNA (PMID 27188386)
- [NOG protein co-treated with Valproic Acid co-treated with the compound co-treated with 4-(5-benzo(1,3)dioxol-5-yl-4-pyridin-2-yl-1H-imidazol-2-yl)benzamide] results in increased expression of MTHFD1 mRNA (PMID 27188386)
- [NOG protein co-treated with methylmercuric chloride co-treated with the compound co-treated with 4-(5-benzo(1,3)dioxol-5-yl-4-pyridin-2-yl-1H-imidazol-2-yl)benzamide] results in increased expression of MTHFD1L mRNA (PMID 27188386)
- [NOG protein co-treated with trichostatin A co-treated with the compound co-treated with 4-(5-benzo(1,3)dioxol-5-yl-4-pyridin-2-yl-1H-imidazol-2-yl)benzamide] results in increased expression of MTHFD1L mRNA (PMID 27188386)
- [NOG protein co-treated with entinostat co-treated with the compound co-treated with 4-(5-benzo(1,3)dioxol-5-yl-4-pyridin-2-yl-1H-imidazol-2-yl)benzamide] results in increased expression of MTHFD2 mRNA (PMID 27188386)
- [NOG protein co-treated with methylmercuric chloride co-treated with the compound co-treated with 4-(5-benzo(1,3)dioxol-5-yl-4-pyridin-2-yl-1H-imidazol-2-yl)benzamide] results in increased expression of MTHFD2 mRNA (PMID 27188386)
- [NOG protein co-treated with Panobinostat co-treated with the compound co-treated with 4-(5-benzo(1,3)dioxol-5-yl-4-pyridin-2-yl-1H-imidazol-2-yl)benzamide] results in increased expression of MTHFD2L mRNA (PMID 27188386)
- [NOG protein co-treated with Phenylmercuric Acetate co-treated with the compound co-treated with 4-(5-benzo(1,3)dioxol-5-yl-4-pyridin-2-yl-1H-imidazol-2-yl)benzamide] results in increased expression of MTHFD2L mRNA (PMID 27188386)
- [NOG protein co-treated with trichostatin A co-treated with the compound co-treated with 4-(5-benzo(1,3)dioxol-5-yl-4-pyridin-2-yl-1H-imidazol-2-yl)benzamide] results in increased expression of MTHFD2L mRNA (PMID 27188386)
- [NOG protein co-treated with Valproic Acid co-treated with the compound co-treated with 4-(5-benzo(1,3)dioxol-5-yl-4-pyridin-2-yl-1H-imidazol-2-yl)benzamide] results in increased expression of MTHFD2L mRNA (PMID 27188386)
- [NOG protein co-treated with Vorinostat co-treated with the compound co-treated with 4-(5-benzo(1,3)dioxol-5-yl-4-pyridin-2-yl-1H-imidazol-2-yl)benzamide] results in increased expression of MTHFD2L mRNA (PMID 27188386)
- [NOG protein co-treated with entinostat co-treated with the compound co-treated with 4-(5-benzo(1,3)dioxol-5-yl-4-pyridin-2-yl-1H-imidazol-2-yl)benzamide] results in decreased expression of MTHFSD mRNA (PMID 27188386)
- [NOG protein co-treated with Valproic Acid co-treated with the compound co-treated with 4-(5-benzo(1,3)dioxol-5-yl-4-pyridin-2-yl-1H-imidazol-2-yl)benzamide] results in decreased expression of MTHFSD mRNA (PMID 27188386)
- [NOG protein co-treated with Vorinostat co-treated with the compound co-treated with 4-(5-benzo(1,3)dioxol-5-yl-4-pyridin-2-yl-1H-imidazol-2-yl)benzamide] results in decreased expression of MTM1 mRNA (PMID 27188386)
- [NOG protein co-treated with Phenylmercuric Acetate co-treated with the compound co-treated with 4-(5-benzo(1,3)dioxol-5-yl-4-pyridin-2-yl-1H-imidazol-2-yl)benzamide] results in increased expression of MTMR11 mRNA (PMID 27188386)
- [NOG protein co-treated with Valproic Acid co-treated with the compound co-treated with 4-(5-benzo(1,3)dioxol-5-yl-4-pyridin-2-yl-1H-imidazol-2-yl)benzamide] results in decreased expression of MTMR2 mRNA (PMID 27188386)
- [NOG protein co-treated with Valproic Acid co-treated with the compound co-treated with 4-(5-benzo(1,3)dioxol-5-yl-4-pyridin-2-yl-1H-imidazol-2-yl)benzamide] results in decreased expression of MTMR3 mRNA (PMID 27188386)
- [NOG protein co-treated with Valproic Acid co-treated with the compound co-treated with 4-(5-benzo(1,3)dioxol-5-yl-4-pyridin-2-yl-1H-imidazol-2-yl)benzamide] results in increased expression of MTMR6 mRNA (PMID 27188386)
- the compound inhibits the reaction [Artesunate results in decreased phosphorylation of MTOR protein] (PMID 33002460)
- the compound inhibits the reaction [Capsaicin results in decreased phosphorylation of MTOR protein] (PMID 36044967)
- the compound inhibits the reaction [[Dexamethasone co-treated with ascorbate-2-phosphate co-treated with beta-glycerophosphoric acid] affects the phosphorylation of MTOR protein] (PMID 23111315)
- the compound inhibits the reaction [graphene oxide results in decreased phosphorylation of MTOR protein] (PMID 32430275)
- the compound inhibits the reaction [Nicotine promotes the reaction [Dextran Sulfate results in decreased phosphorylation of MTOR protein]] (PMID 31926917)
- the compound inhibits the reaction [nuciferine results in decreased phosphorylation of MTOR protein] (PMID 37126988)
- the compound inhibits the reaction [Resveratrol results in decreased phosphorylation of MTOR protein] (PMID 19928762)
- the compound inhibits the reaction [SIRT3 protein results in increased phosphorylation of MTOR protein] (PMID 39291655)
- the compound inhibits the reaction [sodium arsenite results in decreased phosphorylation of MTOR protein] (PMID 38734222)
- the compound inhibits the reaction [tris(1,3-dichloro-2-propyl)phosphate results in decreased phosphorylation of MTOR protein] (PMID 28025121)
- [NOG protein co-treated with Phenylmercuric Acetate co-treated with the compound co-treated with 4-(5-benzo(1,3)dioxol-5-yl-4-pyridin-2-yl-1H-imidazol-2-yl)benzamide] results in decreased expression of MTPAP mRNA (PMID 27188386)
- [NOG protein co-treated with Valproic Acid co-treated with the compound co-treated with 4-(5-benzo(1,3)dioxol-5-yl-4-pyridin-2-yl-1H-imidazol-2-yl)benzamide] results in increased expression of MTRES1 mRNA (PMID 27188386)
- [NOG protein co-treated with mercuric bromide co-treated with the compound co-treated with 4-(5-benzo(1,3)dioxol-5-yl-4-pyridin-2-yl-1H-imidazol-2-yl)benzamide] results in decreased expression of MTSS1 mRNA (PMID 27188386)
- [NOG protein co-treated with p-Chloromercuribenzoic Acid co-treated with the compound co-treated with 4-(5-benzo(1,3)dioxol-5-yl-4-pyridin-2-yl-1H-imidazol-2-yl)benzamide] results in decreased expression of MTSS1 mRNA (PMID 27188386)
- [NOG protein co-treated with Valproic Acid co-treated with the compound co-treated with 4-(5-benzo(1,3)dioxol-5-yl-4-pyridin-2-yl-1H-imidazol-2-yl)benzamide] results in increased expression of MTSS2 mRNA (PMID 27188386)
- [NOG protein co-treated with trichostatin A co-treated with the compound co-treated with 4-(5-benzo(1,3)dioxol-5-yl-4-pyridin-2-yl-1H-imidazol-2-yl)benzamide] results in decreased expression of MTURN mRNA (PMID 27188386)
- [NOG protein co-treated with entinostat co-treated with the compound co-treated with 4-(5-benzo(1,3)dioxol-5-yl-4-pyridin-2-yl-1H-imidazol-2-yl)benzamide] results in decreased expression of MTUS1 mRNA (PMID 27188386)
- [NOG protein co-treated with Valproic Acid co-treated with the compound co-treated with 4-(5-benzo(1,3)dioxol-5-yl-4-pyridin-2-yl-1H-imidazol-2-yl)benzamide] results in increased expression of MTUS2 mRNA (PMID 27188386)
- [NOG protein co-treated with Phenylmercuric Acetate co-treated with the compound co-treated with 4-(5-benzo(1,3)dioxol-5-yl-4-pyridin-2-yl-1H-imidazol-2-yl)benzamide] results in decreased expression of MUC1 mRNA (PMID 27188386)
- [NOG protein co-treated with belinostat co-treated with the compound co-treated with 4-(5-benzo(1,3)dioxol-5-yl-4-pyridin-2-yl-1H-imidazol-2-yl)benzamide] results in increased expression of MUC15 mRNA (PMID 27188386)
- [NOG protein co-treated with mercuric bromide co-treated with the compound co-treated with 4-(5-benzo(1,3)dioxol-5-yl-4-pyridin-2-yl-1H-imidazol-2-yl)benzamide] results in increased expression of MUC15 mRNA (PMID 27188386)
- [NOG protein co-treated with Panobinostat co-treated with the compound co-treated with 4-(5-benzo(1,3)dioxol-5-yl-4-pyridin-2-yl-1H-imidazol-2-yl)benzamide] results in increased expression of MUC15 mRNA (PMID 27188386)
- [NOG protein co-treated with p-Chloromercuribenzoic Acid co-treated with the compound co-treated with 4-(5-benzo(1,3)dioxol-5-yl-4-pyridin-2-yl-1H-imidazol-2-yl)benzamide] results in increased expression of MUC15 mRNA (PMID 27188386)
- [NOG protein co-treated with Phenylmercuric Acetate co-treated with the compound co-treated with 4-(5-benzo(1,3)dioxol-5-yl-4-pyridin-2-yl-1H-imidazol-2-yl)benzamide] results in increased expression of MUC15 mRNA (PMID 27188386)
- [NOG protein co-treated with trichostatin A co-treated with the compound co-treated with 4-(5-benzo(1,3)dioxol-5-yl-4-pyridin-2-yl-1H-imidazol-2-yl)benzamide] results in increased expression of MUC15 mRNA (PMID 27188386)
- [NOG protein co-treated with Valproic Acid co-treated with the compound co-treated with 4-(5-benzo(1,3)dioxol-5-yl-4-pyridin-2-yl-1H-imidazol-2-yl)benzamide] results in increased expression of MUC15 mRNA (PMID 27188386)
- [NOG protein co-treated with Vorinostat co-treated with the compound co-treated with 4-(5-benzo(1,3)dioxol-5-yl-4-pyridin-2-yl-1H-imidazol-2-yl)benzamide] results in increased expression of MUC15 mRNA (PMID 27188386)
- [NOG protein co-treated with Phenylmercuric Acetate co-treated with the compound co-treated with 4-(5-benzo(1,3)dioxol-5-yl-4-pyridin-2-yl-1H-imidazol-2-yl)benzamide] results in increased expression of MUC19 mRNA (PMID 27188386)
- [NOG protein co-treated with Valproic Acid co-treated with the compound co-treated with 4-(5-benzo(1,3)dioxol-5-yl-4-pyridin-2-yl-1H-imidazol-2-yl)benzamide] results in increased expression of MUC19 mRNA (PMID 27188386)
- [NOG protein co-treated with Panobinostat co-treated with the compound co-treated with 4-(5-benzo(1,3)dioxol-5-yl-4-pyridin-2-yl-1H-imidazol-2-yl)benzamide] results in increased expression of MUC3A mRNA (PMID 27188386)
- [NOG protein co-treated with entinostat co-treated with the compound co-treated with 4-(5-benzo(1,3)dioxol-5-yl-4-pyridin-2-yl-1H-imidazol-2-yl)benzamide] results in increased expression of MUC4 mRNA (PMID 27188386)
- [NOG protein co-treated with Panobinostat co-treated with the compound co-treated with 4-(5-benzo(1,3)dioxol-5-yl-4-pyridin-2-yl-1H-imidazol-2-yl)benzamide] results in increased expression of MUC4 mRNA (PMID 27188386)
- [NOG protein co-treated with trichostatin A co-treated with the compound co-treated with 4-(5-benzo(1,3)dioxol-5-yl-4-pyridin-2-yl-1H-imidazol-2-yl)benzamide] results in increased expression of MUC4 mRNA (PMID 27188386)
- [NOG protein co-treated with Valproic Acid co-treated with the compound co-treated with 4-(5-benzo(1,3)dioxol-5-yl-4-pyridin-2-yl-1H-imidazol-2-yl)benzamide] results in increased expression of MUC4 mRNA (PMID 27188386)
- [NOG protein co-treated with Panobinostat co-treated with the compound co-treated with 4-(5-benzo(1,3)dioxol-5-yl-4-pyridin-2-yl-1H-imidazol-2-yl)benzamide] results in increased expression of MUSTN1 mRNA (PMID 27188386)
- [NOG protein co-treated with Phenylmercuric Acetate co-treated with the compound co-treated with 4-(5-benzo(1,3)dioxol-5-yl-4-pyridin-2-yl-1H-imidazol-2-yl)benzamide] results in increased expression of MUSTN1 mRNA (PMID 27188386)
- [NOG protein co-treated with trichostatin A co-treated with the compound co-treated with 4-(5-benzo(1,3)dioxol-5-yl-4-pyridin-2-yl-1H-imidazol-2-yl)benzamide] results in increased expression of MUSTN1 mRNA (PMID 27188386)
- [NOG protein co-treated with Valproic Acid co-treated with the compound co-treated with 4-(5-benzo(1,3)dioxol-5-yl-4-pyridin-2-yl-1H-imidazol-2-yl)benzamide] results in increased expression of MUSTN1 mRNA (PMID 27188386)
- [NOG protein co-treated with Vorinostat co-treated with the compound co-treated with 4-(5-benzo(1,3)dioxol-5-yl-4-pyridin-2-yl-1H-imidazol-2-yl)benzamide] results in increased expression of MUSTN1 mRNA (PMID 27188386)
- [NOG protein co-treated with Phenylmercuric Acetate co-treated with the compound co-treated with 4-(5-benzo(1,3)dioxol-5-yl-4-pyridin-2-yl-1H-imidazol-2-yl)benzamide] results in decreased expression of MUTYH mRNA (PMID 27188386)
- [NOG protein co-treated with Panobinostat co-treated with the compound co-treated with 4-(5-benzo(1,3)dioxol-5-yl-4-pyridin-2-yl-1H-imidazol-2-yl)benzamide] results in decreased expression of MVB12A mRNA (PMID 27188386)
- [NOG protein co-treated with Phenylmercuric Acetate co-treated with the compound co-treated with 4-(5-benzo(1,3)dioxol-5-yl-4-pyridin-2-yl-1H-imidazol-2-yl)benzamide] results in decreased expression of MVB12A mRNA (PMID 27188386)
- [NOG protein co-treated with entinostat co-treated with the compound co-treated with 4-(5-benzo(1,3)dioxol-5-yl-4-pyridin-2-yl-1H-imidazol-2-yl)benzamide] results in decreased expression of MVB12B mRNA (PMID 27188386)
- [NOG protein co-treated with Valproic Acid co-treated with the compound co-treated with 4-(5-benzo(1,3)dioxol-5-yl-4-pyridin-2-yl-1H-imidazol-2-yl)benzamide] results in decreased expression of MVB12B mRNA (PMID 27188386)
- [NOG protein co-treated with entinostat co-treated with the compound co-treated with 4-(5-benzo(1,3)dioxol-5-yl-4-pyridin-2-yl-1H-imidazol-2-yl)benzamide] results in decreased expression of MXD1 mRNA (PMID 27188386)
- [NOG protein co-treated with p-Chloromercuribenzoic Acid co-treated with the compound co-treated with 4-(5-benzo(1,3)dioxol-5-yl-4-pyridin-2-yl-1H-imidazol-2-yl)benzamide] results in increased expression of MXD1 mRNA (PMID 27188386)
- [NOG protein co-treated with Phenylmercuric Acetate co-treated with the compound co-treated with 4-(5-benzo(1,3)dioxol-5-yl-4-pyridin-2-yl-1H-imidazol-2-yl)benzamide] results in increased expression of MXD1 mRNA (PMID 27188386)
- [NOG protein co-treated with Phenylmercuric Acetate co-treated with the compound co-treated with 4-(5-benzo(1,3)dioxol-5-yl-4-pyridin-2-yl-1H-imidazol-2-yl)benzamide] results in increased expression of MXRA5 mRNA (PMID 27188386)
- [NOG protein co-treated with Valproic Acid co-treated with the compound co-treated with 4-(5-benzo(1,3)dioxol-5-yl-4-pyridin-2-yl-1H-imidazol-2-yl)benzamide] results in increased expression of MXRA5 mRNA (PMID 27188386)
- [NOG protein co-treated with entinostat co-treated with the compound co-treated with 4-(5-benzo(1,3)dioxol-5-yl-4-pyridin-2-yl-1H-imidazol-2-yl)benzamide] results in decreased expression of MXRA7 mRNA (PMID 27188386)
- [NOG protein co-treated with Panobinostat co-treated with the compound co-treated with 4-(5-benzo(1,3)dioxol-5-yl-4-pyridin-2-yl-1H-imidazol-2-yl)benzamide] results in decreased expression of MXRA7 mRNA (PMID 27188386)
- [NOG protein co-treated with trichostatin A co-treated with the compound co-treated with 4-(5-benzo(1,3)dioxol-5-yl-4-pyridin-2-yl-1H-imidazol-2-yl)benzamide] results in decreased expression of MXRA7 mRNA (PMID 27188386)
- [NOG protein co-treated with Phenylmercuric Acetate co-treated with the compound co-treated with 4-(5-benzo(1,3)dioxol-5-yl-4-pyridin-2-yl-1H-imidazol-2-yl)benzamide] results in decreased expression of MYB mRNA (PMID 27188386)
- [NOG protein co-treated with Vorinostat co-treated with the compound co-treated with 4-(5-benzo(1,3)dioxol-5-yl-4-pyridin-2-yl-1H-imidazol-2-yl)benzamide] results in decreased expression of MYB mRNA (PMID 27188386)
- [NOG protein co-treated with Phenylmercuric Acetate co-treated with the compound co-treated with 4-(5-benzo(1,3)dioxol-5-yl-4-pyridin-2-yl-1H-imidazol-2-yl)benzamide] results in decreased expression of MYBL1 mRNA (PMID 27188386)
- [NOG protein co-treated with Valproic Acid co-treated with the compound co-treated with 4-(5-benzo(1,3)dioxol-5-yl-4-pyridin-2-yl-1H-imidazol-2-yl)benzamide] results in increased expression of MYBL1 mRNA (PMID 27188386)
- [NOG protein co-treated with entinostat co-treated with the compound co-treated with 4-(5-benzo(1,3)dioxol-5-yl-4-pyridin-2-yl-1H-imidazol-2-yl)benzamide] results in increased expression of MYBPC2 mRNA (PMID 27188386)
- [NOG protein co-treated with trichostatin A co-treated with the compound co-treated with 4-(5-benzo(1,3)dioxol-5-yl-4-pyridin-2-yl-1H-imidazol-2-yl)benzamide] results in decreased expression of MYC mRNA (PMID 27188386)
- [NOG protein co-treated with Valproic Acid co-treated with the compound co-treated with 4-(5-benzo(1,3)dioxol-5-yl-4-pyridin-2-yl-1H-imidazol-2-yl)benzamide] results in decreased expression of MYC mRNA (PMID 27188386)
- [NOG protein co-treated with Vorinostat co-treated with the compound co-treated with 4-(5-benzo(1,3)dioxol-5-yl-4-pyridin-2-yl-1H-imidazol-2-yl)benzamide] results in decreased expression of MYC mRNA (PMID 27188386)
- [NOG protein co-treated with trichostatin A co-treated with the compound co-treated with 4-(5-benzo(1,3)dioxol-5-yl-4-pyridin-2-yl-1H-imidazol-2-yl)benzamide] results in increased expression of MYCBP2 mRNA (PMID 27188386)
- [NOG protein co-treated with Valproic Acid co-treated with the compound co-treated with 4-(5-benzo(1,3)dioxol-5-yl-4-pyridin-2-yl-1H-imidazol-2-yl)benzamide] results in increased expression of MYCBP2 mRNA (PMID 27188386)
- [NOG protein co-treated with mercuric bromide co-treated with the compound co-treated with 4-(5-benzo(1,3)dioxol-5-yl-4-pyridin-2-yl-1H-imidazol-2-yl)benzamide] results in decreased expression of MYCL mRNA (PMID 27188386)
- [NOG protein co-treated with p-Chloromercuribenzoic Acid co-treated with the compound co-treated with 4-(5-benzo(1,3)dioxol-5-yl-4-pyridin-2-yl-1H-imidazol-2-yl)benzamide] results in decreased expression of MYCL mRNA (PMID 27188386)
- [NOG protein co-treated with Phenylmercuric Acetate co-treated with the compound co-treated with 4-(5-benzo(1,3)dioxol-5-yl-4-pyridin-2-yl-1H-imidazol-2-yl)benzamide] results in decreased expression of MYCL mRNA (PMID 27188386)
- [NOG protein co-treated with trichostatin A co-treated with the compound co-treated with 4-(5-benzo(1,3)dioxol-5-yl-4-pyridin-2-yl-1H-imidazol-2-yl)benzamide] results in decreased expression of MYCL mRNA (PMID 27188386)
- [NOG protein co-treated with Valproic Acid co-treated with the compound co-treated with 4-(5-benzo(1,3)dioxol-5-yl-4-pyridin-2-yl-1H-imidazol-2-yl)benzamide] results in decreased expression of MYCL mRNA (PMID 27188386)
- [NOG protein co-treated with entinostat co-treated with the compound co-treated with 4-(5-benzo(1,3)dioxol-5-yl-4-pyridin-2-yl-1H-imidazol-2-yl)benzamide] results in increased expression of MYCN mRNA (PMID 27188386)
- [NOG protein co-treated with methylmercuric chloride co-treated with the compound co-treated with 4-(5-benzo(1,3)dioxol-5-yl-4-pyridin-2-yl-1H-imidazol-2-yl)benzamide] results in increased expression of MYCN mRNA (PMID 27188386)
- [NOG protein co-treated with Panobinostat co-treated with the compound co-treated with 4-(5-benzo(1,3)dioxol-5-yl-4-pyridin-2-yl-1H-imidazol-2-yl)benzamide] results in increased expression of MYCN mRNA (PMID 27188386)
- [NOG protein co-treated with trichostatin A co-treated with the compound co-treated with 4-(5-benzo(1,3)dioxol-5-yl-4-pyridin-2-yl-1H-imidazol-2-yl)benzamide] results in increased expression of MYCN mRNA (PMID 27188386)
- [NOG protein co-treated with Valproic Acid co-treated with the compound co-treated with 4-(5-benzo(1,3)dioxol-5-yl-4-pyridin-2-yl-1H-imidazol-2-yl)benzamide] results in increased expression of MYCN mRNA (PMID 27188386)
- [NOG protein co-treated with Vorinostat co-treated with the compound co-treated with 4-(5-benzo(1,3)dioxol-5-yl-4-pyridin-2-yl-1H-imidazol-2-yl)benzamide] results in increased expression of MYCN mRNA (PMID 27188386)
- [NOG protein co-treated with mercuric bromide co-treated with the compound co-treated with 4-(5-benzo(1,3)dioxol-5-yl-4-pyridin-2-yl-1H-imidazol-2-yl)benzamide] results in increased expression of MYCT1 mRNA (PMID 27188386)
- [NOG protein co-treated with Panobinostat co-treated with the compound co-treated with 4-(5-benzo(1,3)dioxol-5-yl-4-pyridin-2-yl-1H-imidazol-2-yl)benzamide] results in increased expression of MYCT1 mRNA (PMID 27188386)
- [NOG protein co-treated with Phenylmercuric Acetate co-treated with the compound co-treated with 4-(5-benzo(1,3)dioxol-5-yl-4-pyridin-2-yl-1H-imidazol-2-yl)benzamide] results in increased expression of MYCT1 mRNA (PMID 27188386)
- [NOG protein co-treated with trichostatin A co-treated with the compound co-treated with 4-(5-benzo(1,3)dioxol-5-yl-4-pyridin-2-yl-1H-imidazol-2-yl)benzamide] results in increased expression of MYCT1 mRNA (PMID 27188386)
- [NOG protein co-treated with Valproic Acid co-treated with the compound co-treated with 4-(5-benzo(1,3)dioxol-5-yl-4-pyridin-2-yl-1H-imidazol-2-yl)benzamide] results in increased expression of MYCT1 mRNA (PMID 27188386)
- [NOG protein co-treated with Phenylmercuric Acetate co-treated with the compound co-treated with 4-(5-benzo(1,3)dioxol-5-yl-4-pyridin-2-yl-1H-imidazol-2-yl)benzamide] results in decreased expression of MYEF2 mRNA (PMID 27188386)
- [NOG protein co-treated with trichostatin A co-treated with the compound co-treated with 4-(5-benzo(1,3)dioxol-5-yl-4-pyridin-2-yl-1H-imidazol-2-yl)benzamide] results in decreased expression of MYEF2 mRNA (PMID 27188386)
- [NOG protein co-treated with Valproic Acid co-treated with the compound co-treated with 4-(5-benzo(1,3)dioxol-5-yl-4-pyridin-2-yl-1H-imidazol-2-yl)benzamide] results in decreased expression of MYEF2 mRNA (PMID 27188386)
- [NOG protein co-treated with Panobinostat co-treated with the compound co-treated with 4-(5-benzo(1,3)dioxol-5-yl-4-pyridin-2-yl-1H-imidazol-2-yl)benzamide] results in increased expression of MYF5 mRNA (PMID 27188386)
- [NOG protein co-treated with Vorinostat co-treated with the compound co-treated with 4-(5-benzo(1,3)dioxol-5-yl-4-pyridin-2-yl-1H-imidazol-2-yl)benzamide] results in increased expression of MYF5 mRNA (PMID 27188386)
- [NOG protein co-treated with Vorinostat co-treated with the compound co-treated with 4-(5-benzo(1,3)dioxol-5-yl-4-pyridin-2-yl-1H-imidazol-2-yl)benzamide] results in increased expression of MYF6 mRNA (PMID 27188386)
- [NOG protein co-treated with entinostat co-treated with the compound co-treated with 4-(5-benzo(1,3)dioxol-5-yl-4-pyridin-2-yl-1H-imidazol-2-yl)benzamide] results in increased expression of MYL10 mRNA (PMID 27188386)
- [NOG protein co-treated with Phenylmercuric Acetate co-treated with the compound co-treated with 4-(5-benzo(1,3)dioxol-5-yl-4-pyridin-2-yl-1H-imidazol-2-yl)benzamide] results in increased expression of MYL12B mRNA (PMID 27188386)

Compound: dorsomorphin (MeSH C516138)
